triphenyltin hydroxide
Homo sapiens, Comparative Toxicogenomics Database, MeSH C007567

Triphenyltin hydroxide results in increased expression of mRNA:
- CGB3, CYP19A1 (PMID 15941851)
- HSD17B1 (PMID 16513093)
- PPARG (PMID 32473317)

Triphenyltin hydroxide results in increased secretion of protein:
- CGB3 (PMID 15941851)

Triphenyltin hydroxide results in increased activity of protein:
- HSD17B1 (PMID 16513093)

Triphenyltin hydroxide results in decreased activity of protein:
- TGFB1 (PMID 31652400)

Triphenyltin hydroxide binds to protein:
- THRB (PMID 31476497)

Interactions in context:
- [triphenyltin hydroxide binds to and results in increased activity of RXRA protein] which results in increased expression of CYP19A1 protein (PMID 15941851)
- Alitretinoin inhibits the reaction [triphenyltin hydroxide binds to RXRA protein] (PMID 15941851)
- tributyltin inhibits the reaction [triphenyltin hydroxide binds to RXRA protein] (PMID 15941851)
- triphenyltin chloride inhibits the reaction [triphenyltin hydroxide binds to RXRA protein] (PMID 15941851)
- triphenyltin hydroxide binds to and affects the activity of RXRA protein (PMID 15941851)
- triphenyltin hydroxide inhibits the reaction [Alitretinoin binds to RXRA protein] (PMID 15941851)
- triphenyltin hydroxide binds to and affects the activity of RXRB protein (PMID 15941851)
- triphenyltin hydroxide binds to and affects the activity of RXRG protein (PMID 15941851)

Effects on cell and tissue processes:
- triphenyltin hydroxide results in decreased canonical Wnt signaling pathway, in HEK293 Cells (PMID 31652400)
- triphenyltin hydroxide results in decreased cell population proliferation, in Mammary Glands, Human, Cell Line, Tumor (PMID 28709983)
- triphenyltin hydroxide affects cellular component organization, in Bone and Bones, Cell Line, Tumor (PMID 35483669)
- triphenyltin hydroxide results in increased cellular response to DNA damage stimulus, in HCT116 Cells (PMID 19591892)
- triphenyltin hydroxide results in increased cellular response to DNA damage stimulus, in Hep G2 Cells (PMID 19591892)
- triphenyltin hydroxide results in increased negative regulation of cell population proliferation, in Bone and Bones, Cell Line, Tumor (PMID 35483669)
- triphenyltin hydroxide results in increased peptidase activator activity involved in apoptotic process, in Mammary Glands, Human, Cell Line, Tumor (PMID 28709983)
- [triphenyltin hydroxide results in increased transcription coregulator activity] which results in increased positive regulation of retinoic acid receptor signaling pathway, in Bone and Bones, Cell Line, Tumor (PMID 35483669)
- triphenyltin hydroxide results in increased transcription coregulator activity, in Bone and Bones, Cell Line, Tumor (PMID 35483669)
